MNXR142030: 2,4-Dioxotetrahydropyrimidine-nucleotide:pyrophosphate phospho-alpha-D-ribosyltransferase

Reaction: 5-phospho-alpha-D-ribose 1-diphosphate + 2,4-Dioxotetrahydropyrimidine = diphosphate + 5,6-dihydrouridine 5'-phosphate
Not balanced or not checked.
Compounds:
- 5-phospho-alpha-D-ribose 1-diphosphate (MNXM1104453; chebi:58017), C5H8O14P3, charge -5, SMILES O=P([O-])([O-])OC[C@H]1O[C@H](OP(=O)([O-])OP(=O)([O-])[O-])[C@H](O)[C@@H]1O
- 2,4-Dioxotetrahydropyrimidine (MNXM14134; seedM:cpd02437)
- diphosphate (MNXM11; chebi:33019), HO7P2, charge -3, SMILES [H]OP(=O)([O-])OP(=O)([O-])[O-]
- 5,6-dihydrouridine 5'-phosphate (MNXM6146; chebi:142106), C9H13N2O9P, charge -2, SMILES O=C1CCN([C@@H]2O[C@H](COP(=O)([O-])[O-])[C@@H](O)[C@H]2O)C(=O)N1
EC numbers: 2.4.2.20 (dioxotetrahydropyrimidine phosphoribosyltransferase)

The same reaction in each source database:
- ModelSEED rxn03019 (2,4-Dioxotetrahydropyrimidine-nucleotide:pyrophosphate phospho-alpha-D-ribosyltransferase; 2,4-Dioxotetrahydropyrimidine-nucleotide:pyrophosphate; 2,4-dioxotetrahydropyrimidine-D-ribonucleotide:diphosphate phospho-alpha-D-ribosyltransferase; 2,4-dioxotetrahydropyrimidine-nucleotide:diphosphate phospho-alpha-D-ribosyltransferase; R04346; dioxotetrahydropyrimidine phosphoribosyl transferase; dioxotetrahydropyrimidine phosphoribosyltransferase; dioxotetrahydropyrimidine ribonucleotide pyrophosphorylase; dioxotetrahydropyrimidine-ribonucleotide pyrophosphorylase; phospho-alpha-D-ribosyltransferase): PPi + H+ + 2,4-Dioxotetrahydropyrimidine D-ribonucleotide = PRPP + 2,4-Dioxotetrahydropyrimidine
